EC 1.4.1.10: glycine dehydrogenase (BRENDA)
Reaction: glycine + H2O + NAD+ = glyoxylate + NH3 + NADH + H+
Class: Oxidoreductases > Acting on the CH-NH2 group of donors > With NAD+ or NADP+ as acceptor
Synonyms: dehydrogenase, glycine

Protein in Mycobacterium tuberculosis: H37Ra strain [Goldman 1962]; studied in [Wayne 1982]; gene ald [Giffin 2012]
Natural substrates and products in Mycobacterium tuberculosis: glyoxylate + NH3 + NADH <=> glycine + H2O + NAD+ (alternate pathway for formation of glycine in absence of transamination) [Goldman 1962]
Substrates and products in Mycobacterium tuberculosis: glyoxylate + NH3 + NADH <=> glycine + H2O + NAD+ [Goldman 1962, Wayne 1982]; not: acetic acid, oxalic acid [Goldman 1962]; glyoxylate + NH3 + NADH + H+ => glycine + H2O + NAD+ [Giffin 2012]; the putative glycine dehydrogenase of Mycobacterium tuberculosis catalyzes the reductive amination of glyoxylate to glycine but not the reverse reaction. It exhbits both pyruvate and glyoxylate aminating activitiesand also shows alanine dehydrogenase activity, EC 1.4.1.1, to a greater extent than glyoxylate aminating activity [Giffin 2012]
Cofactors in Mycobacterium tuberculosis: NADH [Wayne 1982, Giffin 2012]
Inhibitors (-) in Mycobacterium tuberculosis: glycine [Goldman 1962]; serine (non-competitive) [Goldman 1962]; oxygen [Wayne 1982]
KM in Mycobacterium tuberculosis: 0.22 mM for glyoxylate [Goldman 1962]; 0.0087 mM for NADH (anaerobic resting bacilli - RB) [Wayne 1982]; 4.3 mM for glyoxylate (aerobic aerated bacilli - AB) [Wayne 1982]; 5.4 mM for glyoxylate (anaerobic resting bacilli - RB) [Wayne 1982]; 120 mM for NH3 (anaerobic resting bacilli - RB) [Wayne 1982]; 5.5 mM for glyoxylate (pH 8.5, 22°C, recombinant enzyme) [Giffin 2012]
Specific activity in Mycobacterium tuberculosis: 7.25 µmol/min/mg [Goldman 1962]; in vitro under anerobic conditions approximately 10fold greater than under aerobic conditions [Wayne 1982]
Function in Mycobacterium tuberculosis: physiological function (the enzyme plays an essential role in the utilization of alanine, but not of glycine, as a nitrogen source) [Giffin 2012]
Expression in Mycobacterium tuberculosis: up-regulated (transcription of ald is induced when alanine is the sole nitrogen source) [Giffin 2012]
Localisation in Mycobacterium tuberculosis: cytosol (minor fraction) [Giffin 2012]; membrane (major fraction) [Giffin 2012]; no enzyme detected in the extracellular medium [Giffin 2012]
Variants in Mycobacterium tuberculosis: generation of ald knockout strain RVW7 from wild-type strain H37Rv [Giffin 2012]
pH optimum in Mycobacterium tuberculosis: 6.4 (assay at) [Goldman 1962]; 8.5 (assay at) [Giffin 2012]
Temperature optimum in Mycobacterium tuberculosis: 22 °C (assay at) [Goldman 1962]; 22 °C (assay at room temperature) [Giffin 2012]
Storage in Mycobacterium tuberculosis: -17°C, 72 h, 30-50% loss of activity [Goldman 1962]
Cloning in Mycobacterium tuberculosis: gene ald, quantitative real-time PCR expression analysis, expression in Escherichia coli strain ER2566 [Giffin 2012]
Purification in Mycobacterium tuberculosis: H37Ra strain, partial [Goldman 1962]; recombinant His-tagged enzyme from Escherichia coli strain ER2566 by nickel affinity chromatography, native enzyme by anion exchange and hydrophobic interaction chromatography, followed by ultrafiltration [Giffin 2012]

Protein in Mycolicibacterium smegmatis: ATCC 607 [Usha 2002]
Substrates and products in Mycolicibacterium smegmatis: glyoxylate + NH3 + NADH <=> glycine + H2O + NAD+ [Usha 2002]
Inhibitors (-) in Mycolicibacterium smegmatis: oxygen [Usha 2002]
Specific activity in Mycolicibacterium smegmatis: 4-5fold increased in cells under microaerophilic conditions as compared with an aerobically grown culture [Usha 2002]
pH optimum in Mycolicibacterium smegmatis: 6.4 (assay at) [Usha 2002]
Temperature optimum in Mycolicibacterium smegmatis: 22 °C (assay at) [Usha 2002]
Storage in Mycolicibacterium smegmatis: 37°C, 12 d under microaerophilic conditions [Usha 2002]
Purification in Mycolicibacterium smegmatis: ATCC 607, partial from microaerophilic adapted cultures [Usha 2002]

Protein in Mycobacterium tuberculosis H37Ra / ATCC 25177: H37Ra strain [Goldman 1962]
Natural substrates and products in Mycobacterium tuberculosis H37Ra / ATCC 25177: glyoxylate + NH3 + NADH <=> glycine + H2O + NAD+ (alternate pathway for formation of glycine in absence of transamination) [Goldman 1962]
Substrates and products in Mycobacterium tuberculosis H37Ra / ATCC 25177: glyoxylate + NH3 + NADH <=> glycine + H2O + NAD+ [Goldman 1962]; not: acetic acid, oxalic acid [Goldman 1962]

Protein in Homo sapiens: studied in [Ji 2011]
Function in Homo sapiens: malfunction (the rs10975641 single nucleotide polymorphism in the glycine dehydrogenase gene is associated with selective serotonin reuptake inhibitors treatment outcome phenotypes, overview. Selective serotonin reuptake inhibitors are used in teatment of major depressive disorder (MDD), a common psychiatric disease) [Ji 2011]
Cloning in Homo sapiens: DNA and amino acid sequence determination and analysis, genotyping and isolation of rs10975641 single nucleotide polymorphism [Ji 2011]

Protein in Mycobacterium tuberculosis H37Rv: gene ald [Giffin 2012]
Substrates and products in Mycobacterium tuberculosis H37Rv: glyoxylate + NH3 + NADH + H+ => glycine + H2O + NAD+ [Giffin 2012]; the putative glycine dehydrogenase of Mycobacterium tuberculosis catalyzes the reductive amination of glyoxylate to glycine but not the reverse reaction. It exhbits both pyruvate and glyoxylate aminating activitiesand also shows alanine dehydrogenase activity, EC 1.4.1.1, to a greater extent than glyoxylate aminating activity [Giffin 2012]

Protein in Blastobacter aminovorus / Hyphomicrobium vulgare / Pseudomonas methylica / Xanthobacter viscosus: studied in [Loginova 1981]
Cofactors in Blastobacter aminovorus / Hyphomicrobium vulgare / Pseudomonas methylica / Xanthobacter viscosus: NADH [Loginova 1981]

Protein in Pseudomonas sp.: AM1 [Loginova 1981]
Cofactors in Pseudomonas sp.: NADH [Loginova 1981]

Protein in no activity in Arthrobacter globiformis / no activity in Methylophilus methanolovorus: studied in [Loginova 1981]

Protein in no activity in Methylomonas methylovora / no activity in Methylomonas methylovora M8-5 M12-4: M8-5, M12-4 [Loginova 1981]

Protein in Pseudomonas sp. AM1: AM1 [Loginova 1981]

References:
[Usha 2002] Usha, V.; Jayaraman, R.; Toro, J.C.; Hoffner, S.E.; Das, K.S. Glycine and alanine dehydrogenase activities are catalyzed by the same protein in Mycobacterium smegmatis: upregulation of both activities under microaerophilic adaptation (2002), Can. J. Microbiol., 48, 7-13.
[Goldman 1962] Goldman, D.S.; Wagner, M.J. Enzyme systems in the Mycobacteria (1962), Biochim. Biophys. Acta, 65, 297-306.
[Loginova 1981] Loginova, N.V.; Govorukhina, N.I.; Trotsenko, Y.A. Enzymes of the assimilation of ammonium in bacteria with various pathways of C1-metabolism (1981), Mikrobiologiya, 51, 38-42.
[Wayne 1982] Wayne, L.G.; Lin, K.Y. Glyoxylate metabolism and adaptation of Mycobacterium tuberculosis to survival under anaerobic conditions (1982), Infect. Immun., 37, 1042-1049.
[Ji 2011] Ji, Y.; Hebbring, S.; Zhu, H.; Jenkins, G.D.; Biernacka, J.; Snyder, K.; Drews, M.; Fiehn, O.; Zeng, Z.; Schaid, D.; Mrazek, D.A.; Kaddurah-Daouk, R.; Weinshilboum, R.M. Glycine and a glycine dehydrogenase (GLDC) SNP as citalopram/escitalopram response biomarkers in depression: pharmacometabolomics-informed pharmacogenomics (2011), Clin. Pharmacol. Ther., 89, 97-104.
[Giffin 2012] Giffin, M.M.; Modesti, L.; Raab, R.W.; Wayne, L.G.; Sohaskey, C.D. ald of Mycobacterium tuberculosis encodes both the alanine dehydrogenase and the putative glycine dehydrogenase (2012), J. Bacteriol., 194, 1045-1054.